MNXR206528: reaction in the MetaNetX namespace

Reaction: 12-oxo-c-LTB3 + H(+) + NADPH = NADP(+) + 11,12-dihydro-(12R)-hydroxyleukotriene C4(2-)
Mass and charge balanced.

The same reaction in each source database:
- VMH RE1819C: h + Nicotinamide adenine dinucleotide phosphate - reduced + 12-oxo-c-LTB3 => Nicotinamide adenine dinucleotide phosphate + 10,11-dihydro-12R-hydroxy-leukotriene C4
- VMH RE1819M: h + Nicotinamide adenine dinucleotide phosphate - reduced + 12-oxo-c-LTB3 => Nicotinamide adenine dinucleotide phosphate + 10,11-dihydro-12R-hydroxy-leukotriene C4
- VMH RE1819X: h + Nicotinamide adenine dinucleotide phosphate - reduced + 12-oxo-c-LTB3 => Nicotinamide adenine dinucleotide phosphate + 10,11-dihydro-12R-hydroxy-leukotriene C4
